# (E,E)-piperoyl-CoA:piperidine N-piperoyltransferase
KEGG reaction R03994

## Equation
(E,E)-Piperoyl-CoA + Piperidine <=> CoA + Piperine

## Compounds
CoA (C00010, C21H36N7O16P3S)
Piperidine (C01746, C5H11N)
(E,E)-Piperoyl-CoA (C02611, C33H44N7O19P3S)
Piperine (C03882, C17H19NO3)

## Substrate-product pairs
CoA / (E,E)-Piperoyl-CoA (RC00004)
Piperidine / Piperine (RC01045)

## Pathways
Tropane, piperidine and pyridine alkaloid biosynthesis (map00960)

## Enzymes
piperidine N-piperoyltransferase (EC 2.3.1.145)

## Orthologs
piperidine N-piperoyltransferase (PS, K28805)

## Cross-references
RHEA: 14564

## References
Schnabel A et al. Identification and characterization of piperine synthase from black pepper, Piper nigrum L. Commun Biol 4:445 (2021) PMID:33833371
